Organism: Homo sapiens

Subunits:
Protein argonaute-4 (AGO4, UniProt Q9HCK5). Required for RNA-mediated gene silencing (RNAi). Binds to short RNAs such as microRNAs (miRNAs) and represses the translation of mRNAs which are complementary to them. Lacks endonuclease activity and does not appear to cleave target mRNAs. Also required for RNA-directed transcription and replication of the human hapatitis delta virus (HDV).
Tristetraprolin (ZFP36, UniProt P26651). mRNA-binding protein involved in post-transcriptional regulation of AU-rich element (ARE)-containing mRNAs. Acts by specifically binding ARE-containing mRNAs and promoting their degradation. Recruits deadenylase CNOT7 (and probably the CCR4-NOT complex) via association with CNOT1. Plays a key role in the post-transcriptional regulation of tumor necrosis factor (TNF). Plays a key role in the post-transcriptional regulation of tumor necrosis factor (TNF).

Enzyme or complex: TTP-AGO4 complex